NnrR - Caulobacterales
Caulobacterales, RegPrecise 3

Biological process: Denitrification
Effector: Nitric oxide
Regulator family: CRP
Regulator type: Transcription factor
Regulation mode: activator
Genomes: Phenylobacterium zucineum HLK1 (5 genes); Caulobacter segnis ATCC 21756 (4 genes)
Most common sites: GTTTGTCCGGGCGCAAAG, GATTGTTCTGGCGCAAAG, CGTTGATCTTGCGCAACC, GGTTGCGCAAGATCAACG, GGTTGACCGTGCGCAATG, GGTTGCTCCCGAGCAACG

Regulated gene orthologs, most conserved first:
- dnrN (regulator of cell morphogenesis and NO signaling): 2 of 2 genomes (PHZ_c1196, Cseg_3039)
- COG3794 (Pseudoazurin precursor): 2 of 2 genomes (PHZ_c0617, Cseg_3035)
- norB (Nitric-oxide reductase (EC 1.7.99.7), quinol-dependent): 2 of 2 genomes (PHZ_c0619, Cseg_3031)
- nirK (nitrite reductase, copper-containing protein): 2 of 2 genomes (PHZ_c0614, Cseg_3038)
- nnrR (Nitric oxide responding transcriptional regulator NnrR, Crp family): 1 of 2 genomes (PHZ_c0618)
